Xylitol
Mus musculus, Comparative Toxicogenomics Database, MeSH D014993

Xylitol results in increased expression of mRNA alternative form:
- Mlxipl (PMID 31974165)

Interactions in context:
- [Aminooxyacetic Acid co-treated with Xylitol] results in increased expression of G6PC1 mRNA (PMID 31974165)
- [Aminooxyacetic Acid co-treated with Xylitol] results in increased expression of GPD2 mRNA (PMID 31974165)
- [Aminooxyacetic Acid co-treated with Xylitol] results in increased expression of MLXIPL mRNA alternative form (PMID 31974165)

Effects on cell and tissue processes:
- Xylitol results in increased glucose 6-phosphate metabolic process, in Liver, Hepatocytes, Cells, Cultured (PMID 31974165)
- [Xylitol results in increased glucose 6-phosphate metabolic process] which results in increased abundance of Glucose-6-Phosphate, in Liver, Hepatocytes, Cells, Cultured (PMID 31974165)
- [Aminooxyacetic Acid co-treated with Xylitol] results in increased glycerol-3-phosphate metabolic process, in Liver, Hepatocytes, Cells, Cultured (PMID 31974165)
- [[Aminooxyacetic Acid co-treated with Xylitol] results in increased glycerol-3-phosphate metabolic process] which results in increased abundance of alpha-glycerophosphoric acid, in Liver, Hepatocytes, Cells, Cultured (PMID 31974165)
- Xylitol results in increased glycerol-3-phosphate metabolic process, in Liver, Hepatocytes, Cells, Cultured (PMID 31974165)
- [Xylitol results in increased glycerol-3-phosphate metabolic process] which results in increased abundance of alpha-glycerophosphoric acid, in Liver, Hepatocytes, Cells, Cultured (PMID 31974165)
